# Actinomycin
KEGG compound C01775

Properties
- Type: NRP

Reactions
- Actinomycin + H2O <=> Actinomycinic monolactone (R03711, EC 3.1.1.39)

Comment
- Generic compound in reaction hierarchy
- Actinomycin D

Cross-references
- CAS: 1402-38-6
- PubChem: 4906
- ChEBI: 15369
